EC 2.7.4.21: inositol-hexakisphosphate kinase (BRENDA) (part 1 of 4)
Synonyms: AtIPK2alpha, AtIpk2beta, AtVip1, AtVip2, diphosphoinositol pentakisphosphate kinase 2, diphosphoinositol pentakisphosphate synthetase, EhIP6KA, IHPK2, inositol hexakisphosphate 5-kinase, inositol hexakisphosphate kinase, inositol hexakisphosphate kinase 1, inositol hexakisphosphate kinase 2, inositol hexakisphosphate kinase 3, inositol hexakisphosphate kinase type 2, inositol hexakisphosphate kinase-1, inositol hexakisphosphate kinase-2, inositol hexakisphosphate kinase-3, inositol polyphosphate kinase, InsP6 kinase, InsP6-kinase, InsP6K1, InsP6K2, InsP6K3, IP6 kinase, IP6 kinase 1, IP6K, IP6K1, IP6K2, IP6K3, Ipk2, IPMK, Kcs1, kinase (phosphorylating), inositol hexakisphosphate, More, Pi uptake stimulator, PiUS, PPIP5K2, RID-2
KEGG pathways: Inositol phosphate metabolism
MetaCyc pathways: 1D-myo-inositol hexakisphosphate biosynthesis I (from Ins(1,4,5)P3); 1D-myo-inositol hexakisphosphate biosynthesis III (Spirodela polyrrhiza); D-myo-inositol (1,4,5,6)-tetrakisphosphate biosynthesis; D-myo-inositol (3,4,5,6)-tetrakisphosphate biosynthesis; inositol diphosphates biosynthesis

Protein:
- Rattus norvegicus, Cricetulus griseus, Homo sapiens, Mus musculus, Xenopus sp., Danio rerio, Dictyostelium discoideum, Arabidopsis thaliana, Arabidopsis thaliana Col-0 [Voglmaier 1996, Albert 1997, Saiardi 2001, Morrison 2005, Schell 1999, Nagata 2005, Morrison 2002, Morrison 2007, Chakraborty 2008, Azevedo 2011, Nagata 2011, Jadav 2013, Chakraborty 2014, Prasad 2011, Sarmah 2010, Koldobskiy 2010, Wundenberg 2014, Chanduri 2016, Desai 2014]
- gene Ihpk1; Mus musculus [Bhandari 2008]
- EHI_106120 (C4M387); Entamoeba histolytica [Wang 2014b]
- Ip6k1 (Q6PD10); Mus musculus [Jadav 2016, Ghoshal 2016, Yu 2016, Rajasekaran 2018, Kim 2020, Fu 2017]
- Ip6k1 (Q6PD10) (InsP6 kinase 1); Mus musculus [Saiardi 1999]
- Ip6k1 (Q6PD10) (Ip6k1 (Q6PD10): gene IP6K1); Mus musculus [Ghosh 2013]
- Ip6k1 (Q6PD10) (gene IP6K1); Mus musculus, Mus musculus C57BL/6 [Chanduri 2016, Ghosh 2013, Rao 2014]
- Ip6k1 (Q6PD10) (isoform IP6K1); Mus musculus [Chin 2020]
- Ip6k1 (Q6PD10), Ip6k2 (Q80V72), Ip6k3 (Q8BWD2) (Ip6k1 (Q6PD10): isozyme IP6K1; Ip6k2 (Q80V72): isozyme IP6K2; Ip6k3 (Q8BWD2): isozyme IP6K3); Mus musculus [Niger 2013]
- Ip6k1 (Q6PD10), Ppip5k2 (Q6ZQB6), Ip6k2 (Q80V72) (Ip6k1 (Q6PD10): isozymes IP6K1; Fluc+-eGFP+ transgenic mice, isozymes IP6K1; Ppip5k2 (Q6ZQB6): isozymes IP6K3; Fluc+-eGFP+ transgenic mice, isozymes IP6K3; Ip6k2 (Q80V72): isozymes IP6K2; Fluc+-eGFP+ transgenic mice, isozymes IP6K2); Mus musculus, Mus musculus C57BL/6a [Zhang 2014]
- IP6K1 (Q92551); Homo sapiens [Chanduri 2016, Rajasekaran 2018, Wormald 2017]
- IP6K1 (Q92551), IP6K2 (Q9UHH9); Homo sapiens [Wilson 2019]
- Ip6k2 (Q80V72); Mus musculus [Nagpal 2018]
- IP6K2 (Q9UHH9); Homo sapiens [Nagata 2016, Nagata 2020]
- IP6K2 (Q9UHH9) (inositol hexakisphosphate kinase 2); Homo sapiens [Morrison 2001]
- IP6K2 (Q9UHH9) (insP6 kinase 2); Homo sapiens [Saiardi 1999]
- Ip6k3 (Q8BWD2); Mus musculus [Rojas 2019, Moritoh 2016]
- Ip6k3 (Q8BWD2) (gene IP6K3); Mus musculus [Fu 2015]
- IP6K3 (Q96PC2); Homo sapiens [Saiardi 2001, Rojas 2019, Moritoh 2016]
- IPK2b (Q9FLT2), IPK2a (Q9LY23); Arabidopsis thaliana [Zhan 2015]
- KCS1 (Q12494) (gene KCS1); Saccharomyces cerevisiae [Ye 2013]
- PPIP5K1 (Q6PFW1) (cf. EC 2.7.4.24); Homo sapiens [Nair 2018]
- PPIP5K2 (O43314); Homo sapiens [Weaver 2013]
- PPIP5K2 (O43314) (cf. EC 2.7.4.24); Homo sapiens [Yousaf 2018]
- PPIP5K2 (O43314) (isozyme PPIP5K2); Homo sapiens [Wang 2014a]
- PPIP5K2 (O43314), PPIP5K1 (Q6PFW1) (PPIP5K2 (O43314): isoform PPIP5K2; PPIP5K1 (Q6PFW1): isoform PPIP5K1); Homo sapiens [Gu 2017]

Natural substrates and products:
- IHPK2 binds to tumor necrosis factor receptor-associated factor 2 and interferes with phosphorylation of transforming growth factor beta-activated kinase 1, TAK1, thereby inhibiting NF-kappaB signaling. IHPK2 contains two sites required for TRAF2 binding, Ser347 and Ser359. IHPK2-TRAF2 binding leads to attenuation of TAK1- and NF-kappa B-mediated signaling and is partially responsible for the apoptotic activity of IHPK2. A portion of the death-promoting function of IHPK2 is independent of its kinase activity; Mus musculus [Morrison 2007]
- IP6K2 belongs to a family of enzymes generating the inositol pyrophosphate IP7 [diphosphoinositol pentakisphosphate (5-PP-IP5)], it mediates apoptosis, increased IP6K2 activity sensitizes cancer cells to stressors, whereas its depletion blocks cell death; Mus musculus [Chakraborty 2008]
- enzyme IP6K3 physiologically binds to the cytoskeletal proteins adducin and spectrin in mouse cerebellum; Mus musculus [Fu 2015]
- role of the enzyme as a mediator of growth inhibition and apoptosis in response to interferon-beta treatment. The cellular level of the enzyme is posttranscriptionally enhanced by interferon-beta, in ovarian carcinoma cells; Homo sapiens [Morrison 2001]
- secondary to its InsP6 kinase activity, also phosphorylates the 6-OH of Ins(1,4,5)P3, an inositol phosphate multikinase (IPMK)-like activity. IPMK itself is positionally promiscuous in that it is a 3-, 5- and 6-kinase. The enzyme also shows significant InsP3 kinase activity; Entamoeba histolytica [Wang 2014b]
- ATP + 1D-myo-inositol 1-diphosphate 2,3,4,5,6-pentakisphosphate -> ADP + 1D-myo-inositol 1,5-bis(diphosphate) 2,3,4,6-tetrakisphosphate; Homo sapiens [Wormald 2017]
- ATP + 1D-myo-inositol 1-diphosphate pentakisphosphate -> ADP + 1D-myo-inositol 1,5-bis(diphosphate) 2,3,4,6-tetrakisphosphate; Homo sapiens, Arabidopsis thaliana [Wang 2014a, Zhan 2015]
- ATP + 1D-myo-inositol 5-diphosphate 1,2,3,4,6-pentakisphosphate -> ADP + 1D-myo-inositol 1,5-bis(diphosphate) 2,3,4,6-tetrakisphosphate; Arabidopsis thaliana, Arabidopsis thaliana Col-0 [Desai 2014]
- ATP + 1D-myo-inositol 5-diphosphate 2,3,4,5,6-pentakisphosphate -> ADP + 1D-myo-inositol 1,5-bis(diphosphate) 2,3,4,6-tetrakisphosphate; Arabidopsis thaliana, Arabidopsis thaliana Col-0 [Desai 2014]
- ATP + 1D-myo-inositol hexakisphosphate -> ADP + 1D-myo-inositol 1-diphosphate 2,3,4,5,6-pentakisphosphate; Arabidopsis thaliana, Arabidopsis thaliana Col-0, Mus musculus, Homo sapiens [Desai 2014, Rajasekaran 2018]
- ATP + 1D-myo-inositol hexakisphosphate -> ADP + 1D-myo-inositol 5-diphosphate 1,2,3,4,6-pentakisphosphate; Mus musculus, Mus musculus C57BL/6, Homo sapiens, Entamoeba histolytica, Arabidopsis thaliana [Ghosh 2013, Jadav 2016, Wang 2014a, Wang 2014b, Zhan 2015, Wormald 2017]
- ATP + 1D-myo-inositol hexakisphosphate -> ADP + 5-diphospho-1D-myo-inositol 1,2,3,4,6-pentakisphosphate (apoptosis regulation); Homo sapiens [Nagata 2005, Morrison 2002]
- ATP + 1D-myo-inositol hexakisphosphate <=> ADP + 5-diphospho-1D-myo-inositol 1,2,3,4,6-pentakisphosphate (enzyme is responsible for the biosynthesis of diphospho-myo-inositol pentakisphosphate. The enzyme also has a ATP synthase activity, implying that 5-diphospho-1D-myo-inositol pentakisphosphate functions as high-energy phosphate donor); Rattus norvegicus [Voglmaier 1996]

Substrates and products:
- EhIP6KA, like mammalian IP6Ks, converts InsP6 to 5-InsP7. The 5-phosphate group on InsP6 is diphosphorylated by EhIP6KA. The enzyme phosphorylates Ins(1,3,4,5,6)P5, and the major product co-elutes with a PP-[3H]InsP4 standard, no InsP6 is formed. The first order rate constant for Ins(1,3,4,5,6)P5 phosphorylation is 40fold lower than that for InsP6. The rate of phosphorylation of Ins(1,4,5)P3, is 220fold slower than that for InsP6, either the 2- or the 6-OH of Ins(1,4,5)P3 are phosphorylated. Ins(1,4,5,6)P4 is the major InsP4 product formed from Ins(1,4,5)P, with phosphorylation of an inositol phosphate at the 2-position. Steric restrictions prevent InsP6 from occupying the same space as Ins(1,4,5)P3 in the substrate-binding pocket. Substrate binding and specificities, overview; Entamoeba histolytica [Wang 2014b]
- IP6Ks change their kinase activity towards InsP6 at a decreasing ATP/ADP ratio to an ADP phosphotransferase activity and dephosphorylate InsP6. Enantioselective analysis reveals that Ins(2,3,4,5,6)P5 is the main InsP5 product of the IP6K reaction; Homo sapiens, Rattus norvegicus [Wundenberg 2014]
- enzyme additionally catalyzes the reaction of EC 2.7.4.24, i.e. conversion of 5-diphospho-1D-myo-inositol 1,2,3,4,6-pentakisphosphate to 1,5-bis(diphospho)-1D-myo-inositol 2,3,4,6-tetrakisphosphate. The kinase activities toward 1D-myo-inositol hexakisphosphate are 4fold lower than the kinase activites toward 5-diphospho-1D-myo-inositol 1,2,3,4,6-pentakisphosphate; Homo sapiens [Gu 2017]
- isoforms IP6K1 and IP6K2 bind to AP3B1protein; Rattus norvegicus [Azevedo 2011]
- the bifunctional enzyme also catalyzes the reaction of EC 2.7.4.24. The enzyme exhibits an unusual, nonproductive, substrate-stimulated ATPase activity, that is stimulated by the natural substratesand by 5-O-alpha-phosphonoacetyl-myo-inositol 1,2,3,4,6-pentakisphosphate and 2-O-benzyl-5-O-alpha-phosphonoacetyl-myo-inositol 1,3,4,6-tetrakisphosphate. The enzyme has two adjacent ligand-binding sites; Homo sapiens [Wang 2014a]
- the consensus PxxxDxKxG motif is responsible for substrate binding and is highly conserved in all known IPK2s; Arabidopsis thaliana [Zhan 2015]
- the enzyme generates inositol 1,3,4,5-tetrakisphosphate (InsP4) and InsP5; Mus musculus [Niger 2013]
- ADP + 1D-myo-inositol 1,5-bis(diphosphate) 2,3,4,6-tetrakisphosphate <=> ATP + 1D-myo-inositol 5-diphosphate 1,2,3,4,6-pentakisphosphate; Homo sapiens [Nair 2018]
- ATP + 1D-myo-inositol 1-diphosphate 2,3,4,5,6-pentakisphosphate -> ADP + 1D-myo-inositol 1,3-bis(diphosphate) 2,4,5,6-tetrakisphosphate; Arabidopsis thaliana, Arabidopsis thaliana Col-0 [Desai 2014]
- ATP + 1D-myo-inositol 1-diphosphate 2,3,4,5,6-pentakisphosphate -> ADP + 1D-myo-inositol 1-triphosphate 2,3,4,5,6-pentakisphosphate; Arabidopsis thaliana, Arabidopsis thaliana Col-0 [Desai 2014]
- ATP + 1D-myo-inositol 5-diphosphate 1,2,3,4,6-pentakisphosphate <=> ADP + 1D-myo-inositol 1,5-bis(diphosphate) 2,3,4,6-tetrakisphosphate; Homo sapiens [Nair 2018]
- ATP + 1D-myo-inositol hexakisphosphate -> ADP + 1D-myo-inositol 3-diphosphate 1,2,4,5,6-pentakisphosphate; Arabidopsis thaliana [Desai 2014]
- ATP + 1D-myo-inositol hexakisphosphate -> ADP + 1D-myo-inositol 5-diphosphate 1,2,3,4,6-pentakisphosphate; Homo sapiens, Rattus norvegicus [Wundenberg 2014]
- ATP + 1D-myo-inositol hexakisphosphate -> ADP + 5-diphospho-1D-myo-inositol (1,2,3,4,6)-pentakisphosphate; Rattus norvegicus, Homo sapiens, Mus musculus, Danio rerio [Azevedo 2011, Nagata 2011, Jadav 2013, Prasad 2011, Sarmah 2010, Koldobskiy 2010]
- ATP + 1D-myo-inositol hexakisphosphate -> ADP + 5-diphospho-1D-myo-inositol 1,2,3,4,6-pentakisphosphate; Homo sapiens, Mus musculus, Cricetulus griseus, Xenopus sp. [Saiardi 1999, Albert 1997, Saiardi 2001, Schell 1999]
- ATP + 1D-myo-inositol hexakisphosphate -> ADP + 5-diphospho-1D-myo-inositol 1,2,3,4,6-pentakisphosphate (forward and reverse reaction are random bireactant systems); Rattus norvegicus [Voglmaier 1996]
- ATP + 1D-myo-inositol hexakisphosphate -> ADP + diphosphoinositol pentakisphosphate + bisdiphosphoinositol tetrakisphosphate; Mus musculus [Bhandari 2008]
- ATP + 1D-myo-inositol hexakisphosphate <=> ADP + 1-diphospho-1D-myo-inositol 2,3,4,5,6-pentakisphosphate; Homo sapiens [Weaver 2013]
- ATP + 1D-myo-inositol hexakisphosphate <=> ADP + 5-diphospho-1D-myo-inositol 1,2,3,4,6-pentakisphosphate (forward and reverse reaction are random bireactant systems); Rattus norvegicus [Voglmaier 1996]
- ATP + 1D-myo-inositol-1,3,4,5,6-pentakisphosphate -> ADP + diphospho-1D-myo-inositol tetrakisphosphate; Homo sapiens [Saiardi 2001]

Cofactors:
- ATP; Mus musculus, Dictyostelium discoideum, Homo sapiens, Arabidopsis thaliana [Bhandari 2008, Zhang 2014, Chanduri 2016, Wang 2014a, Desai 2014, Zhan 2015, Rao 2014]
- ATP (binding site structure, overview); Entamoeba histolytica [Wang 2014b]

Metals and ions:
- Mg2+; Mus musculus [Bhandari 2008]
- Mg2+ (required); Mus musculus, Dictyostelium discoideum, Homo sapiens, Entamoeba histolytica, Arabidopsis thaliana [Zhang 2014, Chanduri 2016, Wang 2014a, Wang 2014b, Desai 2014, Zhan 2015, Rao 2014]

Activators (+):
- drugs and selective mutations that abolish HSP90IP6K2 binding elicit activation of IP6K2, leading to cell death; Mus musculus [Chakraborty 2008]
- hypoxia increases IP6Ks activity; Mus musculus [Zhang 2014]
- synthesis and effects of inositol phosphates and analogues upon ATPase activity, overview. The compounds are also inhibitors of [PP]2-InsP4 dephosphorylation. Binding structures, overview; Homo sapiens [Wang 2014a]
- 2,5-O-benzyl-myo-inositol 1,3,4,6-tetrakisphosphate (activates the ATP hydrolysis activity and inhibits the InsP6 kinase activity of the enzyme); Homo sapiens [Wang 2014a]
- 2-O-aminoethyl-myo-inositol 1,2,3,4,6-pentakisphosphate; Homo sapiens [Wang 2014a]
- 2-O-benzoyl-myo-inositol 1,2,3,4,6-pentakisphosphate; Homo sapiens [Wang 2014a]
- 2-O-benzyl-5-O-alpha-phosphonoacetyl-myo-inositol 1,3,4,6-tetrakisphosphate (stimulates ATP hydrolysis 9fold); Homo sapiens [Wang 2014a]
- 2-O-benzyl-5-O-diphosphate-myo-inositol 1,3,4,6-tetrakisphosphate; Homo sapiens [Wang 2014a]
- 2-O-benzyl-myo-inositol 1,2,3,4,6-pentakisphosphate; Homo sapiens [Wang 2014a]
- 2-O-butanoyl-myo-inositol 1,2,3,4,6-pentakisphosphate; Homo sapiens [Wang 2014a]
- 5-O-alpha-diphosphate-myo-inositol 1,3,4,6-tetrakisphosphate; Homo sapiens [Wang 2014a]
- 5-O-alpha-phoshonoacetyl-myo-inositol 1,3,4,6-tetrakisphosphate; Homo sapiens [Wang 2014a]
- 5-O-alpha-phosphonoacetyl-myo-inositol 1,2,3,4,6-pentakisphosphate (stimulates ATP hydrolysis 5fold); Homo sapiens [Wang 2014a]
- interferon beta (treatment with interferon beta enhances binding of IHPK2 to TNF receptor-associated factor 2); Homo sapiens [Morrison 2007]
- interferon-beta (induces IHPK2 activity after 4 h exposure); Homo sapiens [Morrison 2005]
- PtdIns(4,5)P2 (increases net 1D-myo-inositol 5-diphosphate 1,2,3,4,6-pentakisphosphate kinase activity 5fold); Homo sapiens [Nair 2018]

Inhibitors (-):
- isoform PPIP5K2 is insensitive to physiological changes in either [AMP] or [ATP]/[ADP] ratios; Homo sapiens [Weaver 2013]
- radiation virtually abolishes binding of wild-type IP6K1 to the signalosome; Mus musculus [Rao 2014]
- synthesis and effects of inositol phosphates and analogues upon ATPase activity, overview. The compounds are also inhibitors of [PP]2-InsP4 dephosphorylation. Binding structures, overview; Homo sapiens [Wang 2014a]
- 1,3,4,5,6-inositol pentakisphosphate (IC50 for inositol hexakisphosphate kinase activity is 0.022 mM, IC50 for ATP synthase activity is 0.0128 mM); Rattus norvegicus [Voglmaier 1996]
- 2,5-O-benzyl-myo-inositol 1,3,4,6-tetrakisphosphate (activates the ATP hydrolysis activity and inhibits the PPIP5K2 activity and InsP6 kinase activity, and the 1,5-[PP]2-InsP4 dephosphorylation activity of the enzyme. The compound can inhibit inositol phosphate kinase activity without occupying the catalytic site); Homo sapiens [Wang 2014a]
- 2-O-benzyl-5-O-alpha-phosphonoacetyl-myo-inositol 1,3,4,6-tetrakisphosphate (stimulates ATP hydrolysis 9fold, but inhibits 1,5-[PP]2-InsP4 dephosphorylation activity of the enzyme. The compound can inhibit inositol phosphate kinase activity without occupying the catalytic site); Homo sapiens [Wang 2014a]
- 2-O-benzyl-5-O-diphosphate-myo-inositol 1,3,4,6-tetrakisphosphate (activates ATP hydrolysis activity but inhibits 1,5-[PP]2-InsP4 dephosphorylation activity of the enzyme); Homo sapiens [Wang 2014a]
- 2-O-benzyl-myo-inositol 1,2,3,4,6-pentakisphosphate (activates ATP hydrolysis activity but inhibits 1,5-[PP]2-InsP4 dephosphorylation activity of the enzyme); Homo sapiens [Wang 2014a]
- 5-O-alpha-diphosphate-myo-inositol 1,3,4,6-tetrakisphosphate (activates ATP hydrolysis activity but inhibits 1,5-[PP]2-InsP4 dephosphorylation activity of the enzyme); Homo sapiens [Wang 2014a]
- 5-O-alpha-phosphonoacetyl-myo-inositol 1,2,3,4,6-pentakisphosphate (stimulates ATP hydrolysis 5fold, but inhibits 1,5-[PP]2-InsP4 dephosphorylation activity of the enzyme); Homo sapiens [Wang 2014a]
- 6-hydroxy-DL-DOPA; Homo sapiens [Wormald 2017]
- C8-PtdIns(4,5)P2 (0.05 mM, inhibits 1D-myo-inositol 1,5-bis(diphosphate) 2,3,4,6-tetrakisphosphate dephosphorylation by approximately 60%); Homo sapiens [Nair 2018]
- diphosphoinositol pentakisphosphate (IC50 for inositol hexakisphosphate kinase activity is 0.0066 mM, IC50 for ATP synthase activity is 0.0018 mM); Rattus norvegicus [Voglmaier 1996]
- EDTA; Mus musculus [Bhandari 2008]
- H2O2 (H2O2 as low as 0.1 mM dramatically reduces enzymatic activity); Rattus norvegicus [Azevedo 2011]
- heat shock protein Hsp90 (binding of HSP90 inhibits IP6K2 catalytic activity, IP6K2 binds to HSP90's C terminus. Depletion of HSP90 by RNAi in HEK-293 cells increases IP6K catalytic activity about 2.5fold, specificity of IP6K2-HSP90 interaction, overview. Drugs and selective mutations that abolish HSP90IP6K2 binding elicit activation of IP6K2, leading to cell death. Overexpression of HSP90 markedly and specifically reduces IP6K catalytic activity in HEK-293 cells, overexpression of HSP90 does not influence catalytic activity of IP6K1); Mus musculus [Chakraborty 2008]
- inositol 1,2,4,5,6-pentakisphosphate (IC50 for inositol hexakisphosphate kinase activity is 0.022 mM); Rattus norvegicus [Voglmaier 1996]
- Inositol 1,3,4,5-tetrakisphosphate (IC50 for inositol hexakisphosphate kinase activity is 0.061 mM, IC50 for ATP synthase activity is 0.0325 mM); Rattus norvegicus [Voglmaier 1996]
- Inositol 1,4,5-trisphosphate (IC50 for ATP synthase activity is 0.253 mM); Rattus norvegicus [Voglmaier 1996]
- Inositol hexakisphosphate (IC50 for inositol hexakisphosphate kinase activity is 0.0008 mM, IC50 for ATP synthase activity is 0.0018 mM); Rattus norvegicus [Voglmaier 1996]
- myricetin; Homo sapiens [Wormald 2017]
- N(2)-(m-(trifluoromethyl)benzyl) N(6)-(p-nitrobenzyl)purine (selective inhibitor in vitro); Homo sapiens, Mus musculus [Prasad 2011]
- N2-(3-(trifluoromethyl)benzyl)-N6-(4-nitrobenzyl)purine; Danio rerio [Sarmah 2010]
- N2-(3-trifluorobenzyl)-N6-(4-nitrobenzyl)purine (TNP, a selective IP6K inhibitor, abolishes the production of enantiomer Ins(2,3,4,5,6)P5 in different types of cells); Homo sapiens, Rattus norvegicus [Wundenberg 2014]
- N2-(3-trifluorobenzyl)-N6-(4-nitrobenzyl)purine (a selective inhibitor, abolishes the basal and Cx43-potentiated Runx2 activity in response to FGF2 treatment relative to DMSO treated controls; a selective inhibitor, abolishes the basal and Cx43-potentiated Runx2 activity in response to FGF2 treatment relative to DMSO treated controls); Mus musculus [Niger 2013]
- N2-(3-trifluorobenzyl)-N6-(4-nitrobenzyl)purine (inhibiting IP6Ks by the compound decreases 5-diphosphoinositol pentakisphosphate synthesis and increases phosphorylation of Akt at T308 and S473 in mesenchymal stem cells, indicating the downregulation of 5-diphosphoinositol pentakisphosphate expression by IP6K inhibition enhance the activation of Akt in mesenchymal stem cells; inhibiting IP6Ks by the compound decreases 5-diphosphoinositol pentakisphosphate synthesis and increases phosphorylation of Akt at T308 and S473 in mesenchymal stem cells, indicating the downregulation of 5-diphosphoinositol pentakisphosphate expression by IP6K inhibition enhance the activation of Akt in mesenchymal stem cells; inhibiting IP6Ks by the compound decreases 5-diphosphoinositol pentakisphosphate synthesis and increases phosphorylation of Akt at T308 and S473 in mesenchymal stem cells, indicating the downregulation of 5-diphosphoinositol pentakisphosphate expression by IP6K inhibition enhance the activation of Akt in mesenchymal stem cells); Mus musculus [Zhang 2014]
- N2-(m-(trifluoromethy)lbenzyl)N6-(p-nitrobenzyl)purine (potent and selective inhibitor); Mus musculus [Rao 2014]
- N2-(m-(trifluoromethyl) benzyl) N6-(p-nitrobenzyl) purine (TNP, a selective inhibitor, abolishes the basal and Cx43-potentiated Runx2 activity in response to FGF2 treatment relative to DMSO treated controls); Mus musculus [Niger 2013]
- N2-(m-trifluorobenzyl),N6-(p-nitrobenzyl)purine; Mus musculus [Fu 2017]
- N2-(m-trifluorobenzyl),N6-(p-nitrobenzyl)purine (ATP competitive inhibitor); Homo sapiens [Wormald 2017]
- phosphate (1D-myo-inositol 5-diphosphate 1,2,3,4,6-pentakisphosphate phosphatase activities of PPIP5Ks are 40-90% inhibited by phosphate within the 0-1 mM range; 1D-myo-inositol 5-diphosphate 1,2,3,4,6-pentakisphosphate phosphatase activities of PPIP5Ks are 40-90% inhibited by phosphate within the 0-1 mM range); Homo sapiens [Gu 2017]

References:
[Saiardi 1999] Saiardi, A.; Erdjument-Bromage, H.; Snowman, A.M.; Tempst, P.; Snyder, S.H. Synthesis of diphosphoinositol pentakisphosphate by a newly identified family of higher inositol polyphosphate kinases (1999), Curr. Biol., 9, 1323-1326.
[Voglmaier 1996] Voglmaier, S.M.; Bembenek, M.E.; Kaplin, A.I.; Dorman, G.; Olszewski, J.D.; Prestwich, G.D.; Snyder, S.H. Purified inositol hexakisphosphate kinase is an ATP synthase: diphosphoinositol pentakisphosphate as a high-energy phosphate donor (1996), Proc. Natl. Acad. Sci. USA, 93, 4305-4310.
[Albert 1997] Albert, C.; Safrany, S.T.; Bembenek, M.E.; Reddy, K.M.; Reddy, K.K.; Falck, J.R.; Br๖cker, M.; Shears, S.B.; Mayr, G.W. Biological variability in the structures of diphosphoinositol polyphosphates in Dictyostelium discoideum and mammalian cells (1997), Biochem. J., 327, 553-560.
[Morrison 2001] Morrison, B.H.; Bauer, J.A.; Kalvakolanu, D.V.; Lindner, D.J. Inositol hexakisphosphate kinase 2 mediates growth suppressive and apoptotic effects of interferon-beta in ovarian carcinoma cells (2001), J. Biol. Chem., 276, 24965-24970.
[Saiardi 2001] Saiardi, A.; Nagata, E.; Luo, H.R.; Snowman, A.M.; Snyder, S.H. Identification and characterization of a novel inositol hexakisphosphate kinase (2001), J. Biol. Chem., 276, 39179-39185.
[Morrison 2005] Morrison, B.H.; Tang, Z.; Jacobs, B.S.; Bauer, J.A.; Lindner, D.J. Apo2L/TRAIL induction and nuclear translocation of inositol hexakisphosphate kinase 2 during IFN-beta-induced apoptosis in ovarian carcinoma (2005), Biochem. J., 385, 595-603.
[Schell 1999] Schell, M.J.; Letcher, A.J.; Brearley, C.A.; Biber, J.; Murer, H.; Irvine, R.F. PiUS (Pi uptake stimulator) is an inositol hexakisphosphate kinase (1999), FEBS Lett., 461, 169-172.
[Nagata 2005] Nagata, E.; Luo, H.R.; Saiardi, A.; Bae, B.I.; Suzuki, N.; Snyder, S.H. Inositol hexakisphosphate kinase-2, a physiologic mediator of cell death (2005), J. Biol. Chem., 280, 1634-1640.
[Morrison 2002] Morrison, B.H.; Bauer, J.A.; Hu, J.; Grane, R.W.; Ozdemir, A.M.; Chawla-Sarkar, M.; Gong, B.; Almasan, A.; Kalvakolanu, D.V.; Lindner, D.J. Inositol hexakisphosphate kinase 2 sensitizes ovarian carcinoma cells to multiple cancer therapeutics (2002), Oncogene, 21, 1882-1889.
[Morrison 2007] Morrison, B.H.; Bauer, J.A.; Lupica, J.A.; Tang, Z.; Schmidt, H.; DiDonato, J.A.; Lindner, D.J. Effect of inositol hexakisphosphate kinase 2 on transforming growth factor beta-activated kinase 1 and NF-kappaB activation (2007), J. Biol. Chem., 282, 15349-15356.
[Chakraborty 2008] Chakraborty, A.; Koldobskiy, M.A.; Sixt, K.M.; Juluri, K.M.; Mustafa, A.K.; Snowman, A.M.; van Rossum, D.B.; Patterson, R.L.; Snyder, S.H. HSP90 regulates cell survival via inositol hexakisphosphate kinase-2 (2008), Proc. Natl. Acad. Sci. USA, 105, 1134-1139.
[Bhandari 2008] Bhandari, R.; Juluri, K.R.; Resnick, A.C.; Snyder, S.H. Gene deletion of inositol hexakisphosphate kinase 1 reveals inositol pyrophosphate regulation of insulin secretion, growth, and spermiogenesis (2008), Proc. Natl. Acad. Sci. USA, 105, 2349-2353.
[Azevedo 2011] Azevedo, C.; Szijgyarto, Z.; Saiardi, A. The signaling role of inositol hexakisphosphate kinases (IP6Ks) (2011), Adv. Enzyme Regul., 51, 74-82.
[Weaver 2013] Weaver, J.D.; Wang, H.; Shears, S.B. The kinetic properties of a human PPIP5K reveal that its kinase activities are protected against the consequences of a deteriorating cellular bioenergetic environment (2013), Biosci. Rep., 33, e00022.
[Nagata 2011] Nagata, E.; Saiardi, A.; Tsukamoto, H.; Okada, Y.; Itoh, Y.; Satoh, T.; Itoh, J.; Margolis, R.L.; Takizawa, S.; Sawa, A.; Takagi, S. Inositol hexakisphosphate kinases induce cell death in Huntington disease (2011), J. Biol. Chem., 286, 26680-26686.
[Jadav 2013] Jadav, R.S.; Chanduri, M.V.; Sengupta, S.; Bhandari, R. Inositol pyrophosphate synthesis by inositol hexakisphosphate kinase 1 is required for homologous recombination repair (2013), J. Biol. Chem., 288, 3312-3321.
[Chakraborty 2014] Chakraborty, A.; Latapy, C.; Xu, J.; Snyder, S.H.; Beaulieu, J.M. Inositol hexakisphosphate kinase-1 regulates behavioral responses via GSK3 signaling pathways (2014), Mol. Psychiatry, 19, 284-293.
[Prasad 2011] Prasad, A.; Jia, Y.; Chakraborty, A.; Li, Y.; Jain, S.K.; Zhong, J.; Roy, S.G.; Loison, F.; Mondal, S.; Sakai, J.; Blanchard, C.; Snyder, S.H.; Luo, H.R. Inositol hexakisphosphate kinase 1 regulates neutrophil function in innate immunity by inhibiting phosphatidylinositol-(3,4,5)-trisphosphate signaling (2011), Nat. Immunol., 12, 752-760.
[Sarmah 2010] Sarmah, B.; Wente, S.R. Inositol hexakisphosphate kinase-2 acts as an effector of the vertebrate Hedgehog pathway (2010), Proc. Natl. Acad. Sci. USA, 107, 19921-19926.
[Koldobskiy 2010] Koldobskiy, M.A.; Chakraborty, A.; Werner, J.K.; Snowman, A.M.; Juluri, K.R.; Vandiver, M.S.; Kim, S.; Heletz, S.; Snyder, S.H. p53-mediated apoptosis requires inositol hexakisphosphate kinase-2 (2010), Proc. Natl. Acad. Sci. USA, 107, 20947-20951.
[Zhang 2014] Zhang, Z.; Liang, D.; Gao, X.; Zhao, C.; Qin, X.; Xu, Y.; Su, T.; Sun, D.; Li, W.; Wang, H.; Liu, B.; Cao, F. Selective inhibition of inositol hexakisphosphate kinases (IP6Ks) enhances mesenchymal stem cell engraftment and improves therapeutic efficacy for myocardial infarction (2014), Basic Res. Cardiol., 109, 417.
[Wundenberg 2014] Wundenberg, T.; Grabinski, N.; Lin, H.; Mayr, G.W. Discovery of InsP6-kinases as InsP6-dephosphorylating enzymes provides a new mechanism of cytosolic InsP6 degradation driven by the cellular ATP/ADP ratio (2014), Biochem. J., 462, 173-184.
[Chanduri 2016] Chanduri, M.; Rai, A.; Malla, A.B.; Wu, M.; Fiedler, D.; Mallik, R.; Bhandari, R. Inositol hexakisphosphate kinase 1 (IP6K1) activity is required for cytoplasmic dynein-driven transport (2016), Biochem. J., 473, 3031-3047.
[Ghosh 2013] Ghosh, S.; Shukla, D.; Suman, K.; Lakshmi, B.J.; Manorama, R.; Kumar, S.; Bhandari, R. Inositol hexakisphosphate kinase 1 maintains hemostasis in mice by regulating platelet polyphosphate levels (2013), Blood, 122, 1478-1486.
[Jadav 2016] Jadav, R.S.; Kumar, D.; Buwa, N.; Ganguli, S.; Thampatty, S.R.; Balasubramanian, N.; Bhandari, R. Deletion of inositol hexakisphosphate kinase 1 (IP6K1) reduces cell migration and invasion, conferring protection from aerodigestive tract carcinoma in mice (2016), Cell. Signal., 28, 1124-1136.
[Wang 2014a] Wang, H.; Godage, H.Y.; Riley, A.M.; Weaver, J.D.; Shears, S.B.; Potter, B.V. Synthetic inositol phosphate analogs reveal that PPIP5K2 has a surface-mounted substrate capture site that is a target for drug discovery (2014), Chem. Biol., 21, 689-699.
[Ghoshal 2016] Ghoshal, S.; Tyagi, R.; Zhu, Q.; Chakraborty, A. Inositol hexakisphosphate kinase-1 interacts with perilipin1 to modulate lipolysis (2016), Int. J. Biochem. Cell Biol., 78, 149-155.
[Ye 2013] Ye, C.; Bandara, W.M.; Greenberg, M.L. Regulation of inositol metabolism is fine-tuned by inositol pyrophosphates in Saccharomyces cerevisiae (2013), J. Biol. Chem., 288, 24898-24908.
[Yu 2016] Yu, W.; Ye, C.; Greenberg, M.L. Inositol hexakisphosphate kinase 1 (IP6K1) regulates inositol synthesis in mammalian cells (2016), J. Biol. Chem., 291, 10437-10444.
[Niger 2013] Niger, C.; Luciotti, M.A.; Buo, A.M.; Hebert, C.; Ma, V.; Stains, J.P. The regulation of runt-related transcription factor 2 by fibroblast growth factor-2 and connexin43 requires the inositol polyphosphate/protein kinase Cdelta cascade (2013), J. Bone Miner. Res., 28, 1468-1477.
[Fu 2015] Fu, C.; Xu, J.; Li, R.J.; Crawford, J.A.; Khan, A.B.; Ma, T.M.; Cha, J.Y.; Snowman, A.M.; Pletnikov, M.V.; Snyder, S.H. Inositol hexakisphosphate kinase-3 regulates the morphology and synapse formation of cerebellar Purkinje cells via spectrin/adducin (2015), J. Neurosci., 35, 11056-11067.
[Nagata 2016] Nagata, E.; Nonaka, T.; Moriya, Y.; Fujii, N.; Okada, Y.; Tsukamoto, H.; Itoh, J.; Okada, C.; Satoh, T.; Arai, T.; Hasegawa, M.; Takizawa, S. Inositol hexakisphosphate kinase 2 promotes cell death in cells with cytoplasmic TDP-43 aggregation (2016), Mol. Neurobiol., 53, 5377-5383.
[Wang 2014b] Wang, H.; DeRose, E.F.; London, R.E.; Shears, S.B. IP6K structure and the molecular determinants of catalytic specificity in an inositol phosphate kinase family (2014), Nat. Commun., 5, 4178.
[Desai 2014] Desai, M.; Rangarajan, P.; Donahue, J.L.; Williams, S.P.; Land, E.S.; Mandal, M.K.; Phillippy, B.Q.; Perera, I.Y.; Raboy, V.; Gillaspy, G.E. Two inositol hexakisphosphate kinases drive inositol pyrophosphate synthesis in plants (2014), Plant J., 80, 642-653.
[Zhan 2015] Zhan, H.; Zhong, Y.; Yang, Z.; Xia, H. Enzyme activities of Arabidopsis inositol polyphosphate kinases AtIPK2? and AtIPK2? are involved in pollen development, pollen tube guidance and embryogenesis. (2015), Plant J., 82, 758-771.
[Rao 2014] Rao, F.; Xu, J.; Khan, A.B.; Gadalla, M.M.; Cha, J.Y.; Xu, R.; Tyagi, R.; Dang, Y.; Chakraborty, A.; Snyder, S.H. Inositol hexakisphosphate kinase-1 mediates assembly/disassembly of the CRL4-signalosome complex to regulate DNA repair and cell death (2014), Proc. Natl. Acad. Sci. USA, 111, 16005-16010.
[Nair 2018] Nair, V.; Gu, C.; Janoshazi, A.; Jessen, H.; Wang, H.; Shears, S. Inositol pyrophosphate synthesis by diphosphoinositol pentakisphosphate kinase-1 is regulated by phosphatidylinositol(4,5)bisphosphate (2018), Biosci. Rep., 38, BSR20171549 .
[Rajasekaran 2018] Rajasekaran, S.S.; Kim, J.; Gaboardi, G.C.; Gromada, J.; Shears, S.B.; Dos Santos, K.T.; Nolasco, E.L.; Ferreira, S.S.; Illies, C.; Koehler, M.; Gu, C.; Ryu, S.H.; Martins, J.O.; Dare, E.; Barker, C.J.; Berggren, P.O. Inositol hexakisphosphate kinase 1 is a metabolic sensor in pancreatic beta-cells (2018), Cell. Signal., 46, 120-128 .
[Gu 2017] Gu, C.; Nguyen, H.N.; Hofer, A.; Jessen, H.J.; Dai, X.; Wang, H.; Shears, S.B. The significance of the bifunctional kinase/phosphatase activities of diphosphoinositol pentakisphosphate kinases (PPIP5Ks) for coupling inositol pyrophosphate cell signaling to cellular phosphate homeostasis (2017), J. Biol. Chem., 292, 4544-4555 .
[Wilson 2019] Wilson, M.S.; Jessen, H.J.; Saiardi, A. The inositol hexakisphosphate kinases IP6K1 and -2 regulate human cellular phosphate homeostasis, including XPR1-mediated phosphate export (2019), J. Biol. Chem., 294, 11597-11608 .
[Nagpal 2018] Nagpal, L.; Fu, C.; Snyder, S.H. Inositol hexakisphosphate kinase-2 in cerebellar granule cells regulates Purkinje cells and motor coordination via protein 4.1N (2018), J. Neurosci., 38, 7409-7419 .
[Nagata 2020] Nagata, E.; Fujii, N.; Kohara, S.; Okada, C.; Satoh, T.; Takekoshi, S.; Takao, M.; Mihara, B.; Takizawa, S. Inositol hexakisphosphate kinase 2 promotes cell death of anterior horn cells in the spinal cord of patients with myotrophic lateral sclerosis (2020), Mol. Biol. Rep., 47, 6479-6485 .
[Kim 2020] Kim, M.G.; Zhang, S.; Park, H.; Park, S.J.; Kim, S.; Chung, C. Inositol hexakisphosphate kinase-1 is a key mediator of prepulse inhibition and short-term fear memory (2020), Mol. Brain, 13, 72 .
[Yousaf 2018] Yousaf, R.; Gu, C.; Ahmed, Z.M.; Khan, S.N.; Friedman, T.B.; Riazuddin, S.; Shears, S.B.; Riazuddin, S. Mutations in diphosphoinositol-pentakisphosphate kinase PPIP5K2 are associated with hearing loss in human and mouse (2018), PLoS Genet., 14, e1007297 .
[Wormald 2017] Wormald, M.; Liao, G.; Kimos, M.; Barrow, J.; Wei, H. Development of a homogenous high-throughput assay for inositol hexakisphosphate kinase 1 activity (2017), PLoS ONE, 12, e0188852 .
[Fu 2017] Fu, C.; Xu, J.; Cheng, W.; Rojas, T.; Chin, A.C.; Snowman, A.M.; Harraz, M.M.; Snyder, S.H. Neuronal migration is mediated by inositol hexakisphosphate kinase 1 via alpha-actinin and focal adhesion kinase (2017), Proc. Natl. Acad. Sci. USA, 114, 2036-2041 .
[Rojas 2019] Rojas, T.; Cheng, W.; Gao, Z.; Liu, X.; Wang, Y.; Malla, A.P.; Chin, A.C.; Romer, L.H.; Snyder, S.H.; Fu, C. Inositol hexakisphosphate kinase 3 promotes focal adhesion turnover via interactions with dynein intermediate chain 2 (2019), Proc. Natl. Acad. Sci. USA, 116, 3278-3287 .
[Chin 2020] Chin, A.; Gao, Z.; Riley, A.; Furkert, D.; Wittwer, C.; Dutta, A.; Rojas, T.; Semenza, E.; Felder, R.; Pluznick, J.; Jessen, H.; Fiedler, D.; Potter, B.; Snyder, S.; Fu, C. The inositol pyrophosphate 5-InsP7drives sodium-potassium pump degradation by relieving an autoinhibitory domain of PI3K p85alpha (2020), Sci. Adv., 6, eabb8542 .
[Moritoh 2016] Moritoh, Y.; Oka, M.; Yasuhara, Y.; Hozumi, H.; Iwachidow, K.; Fuse, H.; Tozawa, R. Inositol hexakisphosphate kinase 3 regulates metabolism and lifespan in mice (2016), Sci. Rep., 6, 32072 .